A lipid-related gene of Macaca mulatta (LIPID MAPS Proteome Database).

Together, these records describe PLIN5, perilipin 5 (Macaca mulatta).